Ligand: NVP-BHG712
Type: synthetic organic

Targets:
EPH receptor A2 [EPHA2] (inhibitor, inhibition; pKd 7.9; human; PMID 29928781)
EPH receptor B4 [EPHB4] (inhibitor, inhibition; pKd 8.2; human; PMID 29928781)
SAM and HD domain containing deoxynucleoside triphosphate triphosphohydrolase 1 [SAMHD1] (inhibitor, inhibition; pKd 8.4; human; PMID 29928781)
TBC1 domain family member 15 [TBC1D15] (binding; pKd 6.2; human; PMID 29928781)